Text mining of the figure suggests these Homo sapiens genes: IFITM2, FTH1, HPSE, PSME2, TNF, IFNG, PTAFR, ICOS, C2, CDA, FAS, REL, CD74, HIPK2, TLR2, LCP2, PPM1A, CASP1, CD14, RELA, CYBB, TAP2, IL18

Caption: Central nodes of the biological network generated by Pathway Architect assembly of GO designations for the most prominently overrepresented genes shared in presymptomatic and symptomatic infections including the inflammatory cytokines TNF-α, IFN-γ, and IL-β.
Paper: Common and Divergent Immune Response Signaling Pathways Discovered in Peripheral Blood Mononuclear Cell Gene Expression Patterns in Presymptomatic and Clinically Apparent Malaria . Christian F. Ockenhouse, et al. Infect Immun. 2006 Oct;74(10):5561-5573. PMC1594921, F5
Pathway figure: Presymptomatic and symptomatic infections including the inflammatory cytokines TNFA, IFNG, and ILB
